Siroheme biosynthesis in Serratia proteamaculans (strain 568)

Class: Porphyrin-containing compound metabolism

Sub-pathway: precorrin-2 from uroporphyrinogen III
Step 1 of 1: Siroheme synthase 1, gene cysG1 (Spro_0817), UniProt A8G9Y3, EC 2.1.1.107, 1.3.1.76, 4.99.1.4
  uroporphyrinogen III + 2 S-adenosyl-L-methionine = precorrin-2 + 2 S-adenosyl-L-homocysteine + H(+) [RHEA:32459]
  precorrin-2 + NAD(+) = sirohydrochlorin + NADH + 2 H(+) [RHEA:15613]
  siroheme + 2 H(+) = sirohydrochlorin + Fe(2+) [RHEA:24360]
  Function: Multifunctional enzyme that catalyzes the SAM-dependent methylations of uroporphyrinogen III at position C-2 and C-7 to form precorrin-2 via precorrin-1. Then it catalyzes the NAD-dependent ring dehydrogenation of precorrin-2 to yield sirohydrochlorin. Finally, it catalyzes the ferrochelation of sirohydrochlorin to yield siroheme.
  Evidence for the pathway: by sequence model
Step 1 of 1: Siroheme synthase 2, gene cysG2 (Spro_4598), UniProt A8GKQ1, EC 2.1.1.107, 1.3.1.76, 4.99.1.4
  uroporphyrinogen III + 2 S-adenosyl-L-methionine = precorrin-2 + 2 S-adenosyl-L-homocysteine + H(+) [RHEA:32459]
  precorrin-2 + NAD(+) = sirohydrochlorin + NADH + 2 H(+) [RHEA:15613]
  siroheme + 2 H(+) = sirohydrochlorin + Fe(2+) [RHEA:24360]
  Function: Multifunctional enzyme that catalyzes the SAM-dependent methylations of uroporphyrinogen III at position C-2 and C-7 to form precorrin-2 via precorrin-1. Then it catalyzes the NAD-dependent ring dehydrogenation of precorrin-2 to yield sirohydrochlorin. Finally, it catalyzes the ferrochelation of sirohydrochlorin to yield siroheme.
  Evidence for the pathway: by sequence model

Sub-pathway: sirohydrochlorin from precorrin-2
Step 1 of 1: Siroheme synthase 1, gene cysG1 (Spro_0817), UniProt A8G9Y3, EC 2.1.1.107, 1.3.1.76, 4.99.1.4
  uroporphyrinogen III + 2 S-adenosyl-L-methionine = precorrin-2 + 2 S-adenosyl-L-homocysteine + H(+) [RHEA:32459]
  precorrin-2 + NAD(+) = sirohydrochlorin + NADH + 2 H(+) [RHEA:15613]
  siroheme + 2 H(+) = sirohydrochlorin + Fe(2+) [RHEA:24360]
  Function: Multifunctional enzyme that catalyzes the SAM-dependent methylations of uroporphyrinogen III at position C-2 and C-7 to form precorrin-2 via precorrin-1. Then it catalyzes the NAD-dependent ring dehydrogenation of precorrin-2 to yield sirohydrochlorin. Finally, it catalyzes the ferrochelation of sirohydrochlorin to yield siroheme.
  Evidence for the pathway: by sequence model
Step 1 of 1: Siroheme synthase 2, gene cysG2 (Spro_4598), UniProt A8GKQ1, EC 2.1.1.107, 1.3.1.76, 4.99.1.4
  uroporphyrinogen III + 2 S-adenosyl-L-methionine = precorrin-2 + 2 S-adenosyl-L-homocysteine + H(+) [RHEA:32459]
  precorrin-2 + NAD(+) = sirohydrochlorin + NADH + 2 H(+) [RHEA:15613]
  siroheme + 2 H(+) = sirohydrochlorin + Fe(2+) [RHEA:24360]
  Function: Multifunctional enzyme that catalyzes the SAM-dependent methylations of uroporphyrinogen III at position C-2 and C-7 to form precorrin-2 via precorrin-1. Then it catalyzes the NAD-dependent ring dehydrogenation of precorrin-2 to yield sirohydrochlorin. Finally, it catalyzes the ferrochelation of sirohydrochlorin to yield siroheme.
  Evidence for the pathway: by sequence model

Sub-pathway: siroheme from sirohydrochlorin
Step 1 of 1: Siroheme synthase 1, gene cysG1 (Spro_0817), UniProt A8G9Y3, EC 2.1.1.107, 1.3.1.76, 4.99.1.4
  uroporphyrinogen III + 2 S-adenosyl-L-methionine = precorrin-2 + 2 S-adenosyl-L-homocysteine + H(+) [RHEA:32459]
  precorrin-2 + NAD(+) = sirohydrochlorin + NADH + 2 H(+) [RHEA:15613]
  siroheme + 2 H(+) = sirohydrochlorin + Fe(2+) [RHEA:24360]
  Evidence for the pathway: by sequence model
Step 1 of 1: Siroheme synthase 2, gene cysG2 (Spro_4598), UniProt A8GKQ1, EC 2.1.1.107, 1.3.1.76, 4.99.1.4
  uroporphyrinogen III + 2 S-adenosyl-L-methionine = precorrin-2 + 2 S-adenosyl-L-homocysteine + H(+) [RHEA:32459]
  precorrin-2 + NAD(+) = sirohydrochlorin + NADH + 2 H(+) [RHEA:15613]
  siroheme + 2 H(+) = sirohydrochlorin + Fe(2+) [RHEA:24360]
  Evidence for the pathway: by sequence model
